CDC42BPA: pathway-derived functional interactions
Reactome functional interaction network. Organism: Homo sapiens.

- CDC42BPA acts on [activation] MYL2.
- CDC42BPA is acted on by [activation, same complex, shared input] CDC42.
- CDC42BPA is functionally linked, without direction, to [same complex, shared input] RAC1.